Targeting oncogenic mutations in colorectal cancer using cryptotanshinone
Targeting oncogenic mutations in colorectal cancer using cryptotanshinone. Haswanth Vundavilli, et al. PLoS One. 2021;16(2):e0247190. PMC7888617, F3

Using appropriate boolean rules, we modeled the interactions among different genes in CRC using boolean logic functions.

Candidate Homo sapiens genes, from OCR of the figure and alias matching: ERBB2, NRG1, APC, CCND1, RAC1, CTNNB1, PTEN, MYC, TSC2, RHEB, MTOR, IRS1, BAD, BCL2, GRB2, HBEGF, SP1, EGFR, STAT3, EGF
